A drug group

[Class]
* Cardiovascular agent
* DG01653  Antiarrhythmics
* DG01648  Class III antiarrhythmic agent

This drug group is Tedisamil.
KEGG drug group DG00206

[Members]
* D06652  Tedisamil (USAN)
* D06653  Tedisamil sesquifumarate (USAN)

[Comment]
* ATC code: C01BD06
